MNXR159074: 3 Oxopentanoyl CoA thiolase

Reaction: 3 Oxopentanoyl CoA + CoA = acetyl-CoA + propanoyl-CoA
Not balanced or not checked.
Compounds:
- 3 Oxopentanoyl CoA (MNXM1091932; biggM:3oxptcoa)
- CoA (MNXM727276; chebi:57287), C21H32N7O16P3S, charge -4, SMILES CC(C)(COP(=O)([O-])OP(=O)([O-])OC[C@H]1O[C@@H](N2C=NC3=C2N=CN=C3N)[C@H](O)[C@@H]1OP(=O)([O-])[O-])[C@@H](O)C(=O)NCCC(=O)NCCS
- acetyl-CoA (MNXM1104266; chebi:57288), C23H34N7O17P3S, charge -4, SMILES CC(=O)SCCNC(=O)CCNC(=O)[C@H](O)C(C)(C)COP(=O)([O-])OP(=O)([O-])OC[C@H]1O[C@@H](N2C=NC3=C2N=CN=C3N)[C@H](O)[C@@H]1OP(=O)([O-])[O-]
- propanoyl-CoA (MNXM1364266; chebi:57392), C24H36N7O17P3S, charge -4, SMILES CCC(=O)SCCNC(=O)CCNC(=O)[C@H](O)C(C)(C)COP(=O)([O-])OP(=O)([O-])OC[C@H]1O[C@@H](N2C=NC3=C2N=CN=C3N)[C@H](O)[C@@H]1OP(=O)([O-])[O-]

The same reaction in each source database:
- BiGG KAT33 (3 Oxopentanoyl CoA thiolase): Acetyl-CoA + Propanoyl-CoA = Coenzyme A + 3 Oxopentanoyl CoA
